GATB (Homo sapiens): relations recorded in Comparative Toxicogenomics Database
This database curates links between chemicals and genes. Its gene-to-gene pairs are inferred by rule, often only because both genes are linked to the same chemical, so the cited papers may not show a direct effect.

GATB is affected by (-)-epigallocatechin 3-gallate [PMID 22079256]; 4,4'-sulfonyldiphenol [PMID 34186270]; CGP 52608 [PMID 28238834]; T-2 toxin [PMID 31863870]; acrolein [PMID 32699268]; acrylamide [PMID 32763439]; aflatoxin B1 [PMID 27153756]; all-trans-retinoic acid [PMID 23830798]; alpha-pinene [PMID 32699268]; atrazine [PMID 22378314]; bisphenol A [PMID 25181051, 29275510, 34186270]; copper(II) sulfate [PMID 19549813]; cyclosporin A [PMID 25562108]; doxorubicin [PMID 29803840]; ozone [PMID 32699268]; paracetamol [PMID 25704631, 26690555, 29067470]; potassium chromate [PMID 22079256]; volatile organic compound [PMID 32699268].
GATB is in a complex with RORA.